Regulatory pathways of ferroptosis
Ferroptosis-immune crosstalk in CNS diseases: mechanisms and translational insights. Lili Li, et al. Front Immunol. 2026 Apr 30;17(NA). PMC13171374, F1

Potential regulatory pathways of ferroptosis. The processes and mechanisms of ferroptosis are intricate and complex, involving the synthesis and accumulation of PUFA-PLs, iron toxicity, and an imbalance between lipid peroxidation and antioxidant defense. (A) Excessive intracellular iron uptake (mediated via the TfR1/DMT1 pathway) and the excessive accumulation of iron within the labile iron pool trigger the massive generation of ROS through Fenton reactions. (B) Concurrently, lipid metabolic processes generate toxic PL-PUFA-OOH. (C) Additionally, once the primary systems counteracting lipid peroxidation, including GPX4, FSP1/CoQH2, and GCH1/BH4-fall out of balance, this triggers the massive accumulation of lipid peroxides on the cell membrane and subsequent membrane rupture, thereby exacerbating ferroptosis

Possible Homo sapiens genes, matched automatically to the figure's text: TF, STEAP3, CD36, FASN, NCOA4, ACSL4, ACSL3, LPCAT3, GPX4
